Complex: SNARE complex (Stx3, Snap25, Vamp2, Cplx2)
Species: Rattus norvegicus
Database: CORUM
Description: SNARE (N-ethylmaleimide-sensitive factor attachment protein receptor) complexes are responsible for membrane fusion in the secretory pathway.
Functions: vesicle fusion; synaptic vesicle transport; synaptic vesicle exocytosis
Cell line: brain
Purification: far western blotting
Reference: PMID 15975093

Subunits (4):
- Cplx2 (complexin 2): Complexin-2
- Snap25 (synaptosome associated protein 25): Synaptosomal-associated protein 25
- Stx3 (syntaxin 3): Syntaxin-3
- Vamp2 (vesicle-associated membrane protein 2): Vesicle-associated membrane protein 2
